(GlcNAc)3 (Man)6 (P)1
KEGG glycan G05115

Properties
Mass: 1680.4
Composition: (GlcNAc)3 (Man)6 (P)1

Cross-references
CCSD
GlyTouCan: G69753WV
JCGGDB: JCGG-STR011429

References
Nimtz M et al. Identification and structural characterization of a mannose-6-phosphate containing oligomannosidic N-glycan from human erythropoietin secreted by recombinant BHK-21 cells. FEBS Lett 365:203-8 (1995) PMID:7781780
